A KEGG ortholog group

[Pathways]
* DNA replication (map03030)
* Homologous recombination (map03440)

[Functional classification]
* KEGG Orthology (KO) > Brite Hierarchies > Protein families: genetic information processing > DNA replication proteins
* Enzymes > 2. Transferases > 2.7  Transferring phosphorus-containing groups > 2.7.7  Nucleotidyltransferases > 2.7.7.101  DNA primase DnaG
* DNA replication proteins > Prokaryotic type > DNA Replication Initiation Factors > Initiation factors (bacterial)

Name of this ortholog: DNA primase
KEGG ortholog K02316
Symbol: dnaG
EC: 2.7.7.101

[Genes in model organisms]
* Escherichia coli K-12 MG1655: dnaG
* Bacillus subtilis subsp. subtilis 168: dnaG
* Mycobacterium tuberculosis H37Rv: dnaG
* Pseudomonas aeruginosa PAO1: dnaG
* Synechocystis sp. PCC 6803: dnaG

[Cross-references]
* COG: COG0358
* GO: 0003896

[References]
* Stamford NP et al. Enriched sources of Escherichia coli replication proteins. The dnaG primase is a zinc metalloprotein. Biochim Biophys Acta 1132:17-25 (1992) PMID:1511009
